Glycine, serine and threonine metabolism in Lactiplantibacillus plantarum
Subsystem of Koduru2022 - Lactobacillus plantarum ATCC8014 (BioModels MODEL2210190006), a genome-scale metabolic model of Lactiplantibacillus plantarum. It holds 14 reactions and 13 genes.

1. threonine synthase (4HTHRS), EC 4.2.3.1
   H2O + O Phospho 4 hydroxy L threonine → 4-Hydroxy-L-threonine + Phosphate  (cytoplasm)
   Genes: COBRAProtein17 [CS400_RS11570]

2. homoserine kinase (HSK), EC 2.7.1.39
   ATP + L-Homoserine → ADP + H+ + O-Phospho-L-homoserine  (cytoplasm)
   Genes: COBRAProtein390 [CS400_RS02405]

3. threonine synthase (THRS), EC 4.2.3.1
   H2O + O-Phospho-L-homoserine → Phosphate + L-Threonine  (cytoplasm)
   Genes: COBRAProtein17 [CS400_RS11570]

4. threonine aldolase (THRA), EC 4.1.2.5
   L-Threonine ⇌ Acetaldehyde + Glycine  (cytoplasm)

5. L-threonine deaminase (SER_AL), EC 4.3.1.19
   L-Threonine → 2-Oxobutanoate + Ammonium  (cytoplasm)

6. L-threonine dehydrogenase (THRD), EC 1.1.1.103
   NAD+ + L-Threonine → L-2-Amino-3-oxobutanoate + 2 H+ + NADH  (cytoplasm)
   Genes: COBRAProtein127 [CS400_RS14840]

7. phosphoglycerate dehydrogenase (PGCD), EC 1.1.1.95
   3-Phospho-D-glycerate + NAD+ → 3-Phosphohydroxypyruvate + H+ + NADH  (cytoplasm)
   Genes: COBRAProtein535 [CS400_RS11710] or COBRAProtein533 [CS400_RS00950] or COBRAProtein534 [CS400_RS03345]

8. phosphoserine transaminase (PSERT), EC 2.6.1.52
   3-Phosphohydroxypyruvate + L-Glutamate → 2-Oxoglutarate + O-Phospho-L-serine  (cytoplasm)
   Genes: COBRAProtein608 [CS400_RS00955]

9. phosphoserine phosphatase (L-serine) (PSP_L), EC 3.1.3.3
   H2O + O-Phospho-L-serine → Phosphate + L-Serine  (cytoplasm)

10. L-serine deaminase (SERD_L), EC 4.3.1.17
   L-Serine → Ammonium + Pyruvate  (cytoplasm)
   Genes: COBRAProtein659 [CS400_RS02055] and COBRAProtein660 [CS400_RS02060]

11. 2-aminoethylphosphonate-pyruvate transaminase (AEPPT), EC 2.6.1.37
   (2-Aminoethyl)phosphonate + Pyruvate → L-Alanine + Phosphonoacetaldehyde  (cytoplasm)
   Genes: COBRAProtein70 [CS400_RS03030]

12. D-serine deaminase (SERD_D), EC 4.3.1.18
   D-Serine → Ammonium + Pyruvate  (cytoplasm)
   Genes: COBRAProtein658 [CS400_RS11650]

13. S aminomethyldihydrolipoylprotein 6S tetrahydrofolate aminomethyltransferase ammonia forming (AMDHAT), EC 2.1.2.10
   S aminomethyldihydrolipoamide + 5,6,7,8-Tetrahydrofolate → Lipoamide + 5,10-Methylenetetrahydrofolate + Ammonia  (cytoplasm)
   Genes: COBRAProtein299 [CS400_RS11405]

14. L-homeserine ammonia-lyase (CYSTGS), EC 4.4.1.1
   L-Homoserine → 2-Oxobutanoate + Ammonium  (cytoplasm)
   Genes: COBRAProtein181 [CS400_RS01140]